Organism: Homo sapiens

Complexes listed under this subunit:
- [this subunit] x2 [PDB; PDB:9cx8, PDB:9cxn, PDB:9cxm, PDB:9cxv, PDB:9cxo, PDB:9cxw]

Subunit: FN3K